MNXR179146: Choline/ethanolaminephosphotransferase 1

Reaction: CMP + psetha_BS = CDP-ethanolamine + 12dgr_BS
Not balanced or not checked.
Compounds:
- CMP (MNXM1103302; chebi:60377), C9H12N3O8P, charge -2, SMILES NC1=NC(=O)N([C@@H]2O[C@H](COP(=O)([O-])[O-])[C@@H](O)[C@H]2O)C=C1
- psetha_BS (MNXM680908; seedM:cpd29688)
- CDP-ethanolamine (MNXM1103456; chebi:57876), C11H19N4O11P2, charge -1, SMILES NC1=NC(=O)N([C@@H]2O[C@H](COP(=O)([O-])OP(=O)([O-])OCC[NH3+])[C@@H](O)[C@H]2O)C=C1
- 12dgr_BS (MNXM468359; seedM:cpd29684)

The same reaction in each source database:
- ModelSEED rxn30109 (Choline/ethanolaminephosphotransferase 1; EPT1): CDPethanolamine + 12dgr_BS = CMP + H+ + psetha_BS
